TSSK3: innate immunity interactions
Curated in InnateDB. Organism: Homo sapiens.

- AES interacts with TSSK3 (physical association). two hybrid, PMID 25416956